Organism: Rippkaea orientalis (strain PCC 8801 / RF-1) (Cyanothece sp. (strain PCC 8801))

Member: Glucose-1-phosphate adenylyltransferase, gene glgC (PCC8801_4064), UniProt B7K5U7, EC 2.7.7.27
  alpha-D-glucose 1-phosphate + ATP + H(+) = ADP-alpha-D-glucose + diphosphate [RHEA:12120]
  Evidence for the pathway: by sequence model

Pathway: glycogen biosynthesis (glycan biosynthesis) in Rippkaea orientalis (strain PCC 8801 / RF-1) (Cyanothece sp. (strain PCC 8801)).
